RNF20 (ring finger protein 20)
Signalling relations curated in SPIKE. Organism: Homo sapiens.

- Member of: RNF20-RNF40 (complex)
- Upstream: ATR regulates (effect not stated) RNF20 by phosphorylation. QIN [Mu 2007, PMID 17478428]
- Upstream: RNF40 activates (+) RNF20 by physical interaction [Moyal 2011, PMID 21362549]
- Upstream: ATM regulates (effect not stated) RNF20 by phosphorylation [Matsuoka 2007, PMID 17525332]
- Downstream: RNF20 activates (+) RNF40 by physical interaction [Moyal 2011, PMID 21362549]
- Interacts with: RNF40 (IP) [PMID 19410543]